PLPPR1, lipid phosphate phosphatase-related protein type 1 (Homo sapiens)

Lipid-related gene in the LIPID MAPS Proteome Database (LMP012360). Gene ID 54886. UniProt Q8TBJ4.

Synonyms: PRG-3;
Map Location: 9q31.1
Summary: This gene encodes a member of the plasticity-related gene (PRG) family. Members of the PRG family mediate lipid phosphate phosphatase activity in neurons and are known to be involved in neuronal plasticity. The protein encoded by this gene does not perform its function through enzymatic phospholipid degradation. This gene is strongly expressed in brain. It shows dynamic expression regulation during brain development and neuronal excitation. Alternatively spliced transcript variants encoding the same protein have been observed. [provided by RefSeq, Jul 2008]
GO function: catalytic activity (IEA)
GO process: nervous system development (IEA)
GO component: integral component of membrane (IEA)
Domains: Lipid phosphate phosphatase-related protein type 1; Phosphatidic acid phosphatase type 2/haloperoxidase